INPP1 (Homo sapiens): relations recorded in HumanCyc
The pairs below are inferred automatically from reactions and complexes. Any citations are for those, not for the pair itself.

INPP1 catalyses a step that follows the step catalysed by PLCB1 [PMID 8390685]; PLCB3 [PMID 1644792, 2167438, 2906139, 7607669, 7612006, 7633416 and 18 more]; PLCB4 [PMID 1644792, 2167438, 2906139, 7607669, 7612006, 7633416 and 18 more]; PLCG1 [PMID 1644792, 2167438, 2906139, 7607669, 7612006, 7633416 and 18 more]; PLCH2 [PMID 1644792, 2167438, 2906139, 7607669, 7612006, 7633416 and 18 more].
INPP1 catalyses a step that precedes the step catalysed by INPP4A [PMID 7608176, 8132601, 8390685, 9295334]; INPP4B [PMID 2906139, 7608176, 8390685, 9295334].
INPP1 controls consumption of 1D-myo-inositol 1,3,4-trisphosphate(6-) [PMID 2906139, 8390685].
INPP1 controls production of 1D-myo-inositol 3,4-biphosphate(4-) [PMID 8390685].